Pathway figure: Case study of the RegPhos-discovered phosphorylation networks involved in BCR signaling pathway
Paper: RegPhos 2.0: an updated resource to explore protein kinase–substrate phosphorylation networks in mammals. Kai-Yao Huang, et al. Database (Oxford). 2014;2014:bau034. PMC3999940, F3
Automatic matches of the figure's words to Homo sapiens gene names (unchecked): CBL, CD22, CD2, LYN, SYK, BCR, BLNK, BTK, GRB2, BCL10, CDS1, CD19

Caption: A case study of the RegPhos-discovered phosphorylation networks involved in BCR signaling pathway. The phosphoproteome change in response to FcεRI-mediated mast cell activated with FcR at 9 time points was used to validate the phosphorylation profile of the proteins in the discovered phosphorylation networks.
